Relations of Homo sapiens ZNF155 in Comparative Toxicogenomics Database, through Pathway Commons
Pathway Commons computed the links between genes from records about chemicals. Many just mean that two genes share a chemical or a treatment in the cited papers.

ZNF155 is affected by Aflatoxin B2 alpha [PMID 30157460]; CGP 52608 [PMID 28238834]; N(alpha)-methyl-L-tryptophan [PMID 31054353]; aflatoxin B1 [PMID 30157460]; all-trans-retinoic acid [PMID 33167477]; amphotericin B [PMID 28534445]; benzene [PMID 19162166]; benzo[a]pyrene [PMID 27901495]; cadmium atom [PMID 35301059]; iron dichloride [PMID 35984750]; urethane [PMID 28818685]; valproic acid [PMID 28001369].
ZNF155 is in a complex with RORA.